Caption: (A) Model for Trx1-dependence of Nrf2 activity. At left, under unstressed conditions both the GSH and the Trx1 systems are constitutively active in cells and reduce oxidants; however the Trx1 system, in addition to providing reducing power to combat oxidative stress, maintains the active state of Keap1 and thereby the inactive state of Nrf2. At right, following an oxidative siege on the cells, highly nucleophilic Sec and Cys residues in the active sites of Trx1 system enzymes sensitively respond to the electrophilic challenge and catalyse oxidative inactivation of Keap1. This activates Nrf2, inducing a cytoprotective response. Whereas Nrf2 will further activate the Trx1 system, the flow of reducing power might preferentially go to the reactive electrophiles constituting the challenge and only reduce the relatively less reactive oxidized Cys residues on Keap1 after the challenge subsides. (B) Nrf2 induces disulfide reductase systems in liver. Oxidative stress is proposed to induce Nrf2 via a mechanism that involves the Trx1 system and Keap1 (red). In addition to inducing drug metabolism pathways and realigning energy metabolism pathways, Nrf2 induces production of NADPH (e.g., by inducing the pentose phosphate pathway and malic enzyme), the Trx1 system (e.g., by inducing the genes encoding Trx1 and TrxR1) and the GSH system (e.g., by inducing the genes encoding GR and the GSH biosynthesis pathway). It remains unclear whether Nrf2 participates in regulating the methionine-dependent disulfide reductase system (e.g., by regulating genes involved in amino acid transport and metabolism, dashed line). See text for details.
Paper: Interplay between cytosolic disulfide reductase systems and the Nrf2/Keap1 pathway. Edward E. Schmidt. Biochem Soc Trans. 2015 Aug 1;43(4):632-638. PMC4613508, F2
Pathway figure: Interplay between cytosolic disulfide reductase systems and the Nrf2/Keap1 pathway
